Pathway figure: Candidate hopanoid transport pathways in proteobacteria
Paper: Origin and novel transport pathways of bacterial hopanoids. Evan C. Lawrence, et al. bioRxiv. 2025 Jul 29;NA(NA). PMC12324291, F4

Caption: (A) Schematic of the Mla phospholipid (PL) transport system from E. coli. The inner membrane transport complex MlaBDEF transports PLs to the periplasmic shuttle protein MlaC, which interacts with OmpF/C-associated lipoprotein MlaA in the outer membrane. (B) Candidate hopanoid transport pathways in diderm bacteria. In most proteobacteria (left), the inner membrane transporter HpnN may interact with the periplasmic shuttle HpnM to deliver hopanoids to the outer membrane lipoprotein HpnS. In the Rhizobiales order (right), hopanoids trafficked by HpnN are delivered to the periplasmic HpnT protein. (C) AlphaFold 3-predicted structures of the Burkholderia multivorans HpnSM dimer (top) and Bradyrhizobium diazoefficiens HpnT (bottom) in association with the hopanoid diploptene (grey)
